Pathway figure: Obesity as a Condition Determined by Food Addiction: Should Brain Endocannabinoid System Alterations Be the Cause and Its Modulation the Solution?
Paper: Obesity as a Condition Determined by Food Addiction: Should Brain Endocannabinoid System Alterations Be the Cause and Its Modulation the Solution?. Marialuisa de Ceglia, et al. Pharmaceuticals (Basel). 2021 Oct;14(10):1002. PMC8538206, F2
Automatic matches of the figure's words to Homo sapiens gene names (unchecked): AIMP2, CRK, MAPK14, MAPK1, GRAP2, AHSA1, POLDIP2, MAPK11, MAPK12, MAPK13, RHO, RHOD, RHOA, RHOB, RHOC, MAPK3, MAPK8, MAPK9, MAPK10, PRKAR1A, PRKAR1B, PRKAR2A, PRKAR2B, PRKACA, PRKACB, PRKACG, CNR1, CNR2, EPHB2

Caption: CB1 and CB2 signaling pathways. Endocannabinoids (ECs) stimulate cannabinoid receptors type 1 and 2 (CB1 and CB2, respectively), activating G-protein subunits. Subunit Gα decreases cyclic AMP (cAMP) and inhibits the activity of protein kinase A (PKA). Moreover, it is responsible for the activation of several kinases such as mitogen-activated protein kinase (MAPK), P38, and Rho kinase. Subunit Gβγ activation modulates channel conductance and the activity of G protein receptor kinases (GRKs). Both receptors can be phosphorylated by GRKs and associate with β-arrestin leading to receptor internalization and extracellular-signal related kinase (ERK) pathway activation.
